Alternate Carbon and Nitrogen source, Amines and Polyamines Metabolism in Streptomyces coelicolor A3(2)
Subsystem of Sco-GEM, a genome-scale metabolic model of Streptomyces coelicolor A3(2). It holds 1 reaction and 3 genes.
The model file names no subsystems; reactions are grouped by the subsystem or pathway that their identifiers have in BiGG, VMH, KEGG or MetaCyc, so a group may be only a fragment of its pathway.

reaction | equation | compartment | EC | gene rule | PMID
betaine-aldehyde dehydrogenase | Betaine aldehyde + H2O + Nicotinamide adenine dinucleotide phosphate => Glycine betaine + 2 H+ + Nicotinamide adenine dinucleotide phosphate - reduced | cytoplasm | 1.2.1.8 | SCO4828 or SC6A9.10c or SCO5666 | -